Protein-Disulfides (cpd27930) in ModelSEED biochemistry

formula C10H13N4O4R4S2, charge 1; SMILES *[NH2+][C@H]1CSSC[C@@H](C(*)=O)NC(=O)[C@H](*)NC(=O)[C@H](*)NC1=O

Synonyms: a [protein] carrying a disulfide bond; a protein disulfide; an intra-protein disulfide

MetaCyc Protein-Disulfides

Formed in:
- Alkyl-Hydro-Peroxides + 2 PROT-CYS <=> H2O + Alcohols + Protein-Disulfides (rxn17048, EC 1.11.1.15)
- NAD-P-OR-NOP + Protein-Dithiols <=> H+ + NADH-P-OR-NOP + Protein-Disulfides (rxn17257, EC 1.8.1.8)
- ATP + peroxiredoxin-(S-hydroxy-S-oxocysteine) + Protein-Dithiols <=> ADP + Phosphate + peroxiredoxin-(S-hydroxycysteine) + Protein-Disulfides (rxn17368, EC 1.8.98.2)
- Protein-Dithiols [outside] + an [oxidized DsbD protein] [inside] <=> Protein-Disulfides [outside] + a [reduced DsbD protein] [inside] (rxn57348)
- Protein-Dithiols + an [oxidized DsbA protein] <=> Protein-Disulfides + a [reduced DsbA protein] (rxn57768)
Consumed in:
- 2 GSH + Protein-Disulfides <=> Oxidized glutathione + Protein-Dithiols (rxn20613, EC 1.8.4.2)
- 2 GSH + Protein-Disulfides <=> Protein-Dithiols (rxn41172, EC 1.8.4.2)
- Protein-Disulfides + Red-Glutaredoxins <=> Ox-Glutaredoxins + Protein-Dithiols (rxn41905)